Interaction of caveolin 1-deficient CAFs with tumor cells
Metabolic reprogramming: the emerging concept and associated therapeutic strategies. Go J. Yoshida. J Exp Clin Cancer Res. 2015;34:111. PMC4595070, F4

Interaction of caveolin 1-deficient CAFs with tumor cells. Cancer cells induce a pseudo-hypoxic microenvironment rich in ROS derived from metabolic reprogramming. By contrast, CAFs negative for caveolin 1 provide tumor cells with lactate, pyruvate, and ketone bodies. Notably, although cancer cells depend heavily on mitochondrial metabolism, CAFs exhibit the Warburg effect and activation of the autophagic pathway

Automatic matches of the figure's words to Homo sapiens gene names (unchecked): HIF1A, ARNT
